L-rhamnose metabolism in Salmonella heidelberg (strain SL476)

Class: Carbohydrate metabolism

Member: L-rhamnose mutarotase, gene rhaM (SeHA_C4372), UniProt B4TBX8, EC 5.1.3.32
  alpha-L-rhamnose = beta-L-rhamnose [RHEA:25584]
  Location: Cytoplasm
  Function: Involved in the anomeric conversion of L-rhamnose.
  Evidence for the pathway: by sequence model
